Pathway: chorismate biosynthesis
Organism: Bordetella parapertussis (strain 12822 / ATCC BAA-587 / NCTC 13253)

Class: Metabolic intermediate biosynthesis

Sub-pathway: chorismate from D-erythrose 4-phosphate and phosphoenolpyruvate
Step 2 of 7: 3-dehydroquinate synthase, gene aroB (BPP0072), UniProt Q7W2B6, EC 4.2.3.4
  7-phospho-2-dehydro-3-deoxy-D-arabino-heptonate = 3-dehydroquinate + phosphate [RHEA:21968]
  Cofactors: NAD(+), Co(2+), Zn(2+)
  Location: Cytoplasm
  Function: Catalyzes the conversion of 3-deoxy-D-arabino-heptulosonate 7-phosphate (DAHP) to dehydroquinate (DHQ).
  Evidence for the pathway: by sequence model
Step 3 of 7: 3-dehydroquinate dehydratase, gene aroQ (BPP3918), UniProt Q7W3V9, EC 4.2.1.10
  3-dehydroquinate = 3-dehydroshikimate + H2O [RHEA:21096]
  Evidence for the pathway: by sequence model
Step 4 of 7: Shikimate dehydrogenase (NADP(+)), gene aroE (BPP3924), UniProt Q7W3V3, EC 1.1.1.25
  shikimate + NADP(+) = 3-dehydroshikimate + NADPH + H(+) [RHEA:17737]
  Function: Involved in the biosynthesis of the chorismate, which leads to the biosynthesis of aromatic amino acids. Catalyzes the reversible NADPH linked reduction of 3-dehydroshikimate (DHSA) to yield shikimate (SA).
  Evidence for the pathway: by sequence model
Step 5 of 7: Shikimate kinase, gene aroK (BPP0071), UniProt Q7W2B7, EC 2.7.1.71
  shikimate + ATP = 3-phosphoshikimate + ADP + H(+) [RHEA:13121]
  Cofactors: Mg(2+)
  Location: Cytoplasm
  Function: Catalyzes the specific phosphorylation of the 3-hydroxyl group of shikimic acid using ATP as a cosubstrate.
  Evidence for the pathway: by sequence model
Step 6 of 7: 3-phosphoshikimate 1-carboxyvinyltransferase, gene aroA (BPP3130), UniProt Q7W602, EC 2.5.1.19
  3-phosphoshikimate + phosphoenolpyruvate => 5-O-(1-carboxyvinyl)-3-phosphoshikimate + phosphate [RHEA:21256]
  Location: Cytoplasm
  Evidence for the pathway: by sequence model
Step 7 of 7: Chorismate synthase, gene aroC (BPP1923), UniProt Q7W950, EC 4.2.3.5
  5-O-(1-carboxyvinyl)-3-phosphoshikimate = chorismate + phosphate [RHEA:21020]
  Cofactors: FMNH2
  Function: Catalyzes the anti-1,4-elimination of the C-3 phosphate and the C-6 proR hydrogen from 5-enolpyruvylshikimate-3-phosphate (EPSP) to yield chorismate, which is the branch point compound that serves as the starting substrate for the three terminal pathways of aromatic amino acid biosynthesis. This reaction introduces a second double bond into the aromatic ring system.
  Evidence for the pathway: by sequence model
